MNXR107057: ADP:thymidine 5'-phosphotransferase

Reaction: H(+) (MNXM1) + dTMP (MNXM257) + AMP (MNXM728294) = ADP (MNXM40333) + thymidine (MNXM420)
Mass and charge balanced.
Compounds:
- H(+) (MNXM1; mnx:PROTON), H, charge 1, SMILES [H+]
- dTMP (MNXM257; chebi:63528), C10H13N2O8P, charge -2, SMILES CC1=CN([C@H]2C[C@H](O)[C@@H](COP(=O)([O-])[O-])O2)C(=O)NC1=O
- AMP (MNXM728294; chebi:456215), C10H12N5O7P, charge -2, SMILES NC1=NC=NC2=C1N=CN2[C@@H]1O[C@H](COP(=O)([O-])[O-])[C@@H](O)[C@H]1O
- ADP (MNXM40333; chebi:456216), C10H12N5O10P2, charge -3, SMILES NC1=NC=NC2=C1N=CN2[C@@H]1O[C@H](COP(=O)([O-])OP(=O)([O-])[O-])[C@@H](O)[C@H]1O
- thymidine (MNXM420; chebi:17748), C10H14N2O5, charge 0, SMILES CC1=CN([C@H]2C[C@H](O)[C@@H](CO)O2)C(=O)NC1=O
EC numbers: 2.7.1.118 (ADP--thymidine kinase)

The same reaction in each source database:
- KEGG R01568 (ADP:thymidine 5'-phosphotransferase): ADP + Thymidine <=> AMP + dTMP
- MetaCyc ADP--THYMIDINE-KINASE-RXN: thymidine + ADP = H+ + dTMP + AMP
- Rhea 13413: thymidine + ADP = dTMP + AMP + H(+)
- ModelSEED rxn01144 (ADP:thymidine 5'-phosphotransferase; ADP-thymidine kinase; ADP:dThd phosphotransferase; R01568; adenosine diphosphate-thymidine phosphotransferase): ADP + Thymidine = AMP + 2 H+ + dTMP
